Signaling pathway of EMT
Therapeutic Potential of Exosomes in Pulmonary Fibrosis. Linshen Xie, et al. Front Pharmacol. 2020;11:590972. PMC7746877, F1

Signaling pathway of EMT. GSK3β is an important negative regulator of the Wnt signaling pathway. Axin can interact with many important members of the Wnt signaling pathway to negatively regulating Wnt/β-catenin signaling. Wnt signaling pathway activation inhibits the phosphorylation of GSK3β, preventing GSK3β from phosphorylating β-catenin, leading to the inhibition of β-catenin degradation. GSK3β phosphorylation can promote axin autophosphorylation, increasing the affinity of axin and β-catenin and promoting β-catenin degradation. β-Catenin can promote the EMT of type II alveolar epithelial cells, promote the transformation of type II alveolar epithelial cells to myofibroblasts, and ultimately promote PF by activating the TGF-β1/Smad and Rho-ROCK signaling pathways.

Automatic matches of the figure's words to Homo sapiens gene names (unchecked): RHO, CTNNB1, APC
